Ortholog: tumor necrosis factor alpha-induced protein 2
KEGG ortholog K19989
Symbol: TNFAIP2, EXOC3L3

## Functional classification
- KEGG Orthology (KO) > Brite Hierarchies > Protein families: genetic information processing > Membrane trafficking
- Membrane trafficking > Exocytosis > Tethering complex > Exocyst complex assembly proteins

## Genes in model organisms
- Homo sapiens (human): TNFAIP2
- Mus musculus (house mouse): Tnfaip2
- Rattus norvegicus (rat): Tnfaip2
- Danio rerio (zebrafish): tnfaip2a, tnfaip2b

## Cross-references
- TC: 1.L.1.1

## References
- Chen LC et al. A novel role for TNFAIP2: its correlation with invasion and metastasis in nasopharyngeal carcinoma. Mod Pathol 24:175-84 (2011) doi:10.1038/modpathol.2010.193
